MNXR111209: 3-methyl-2-oxobutanoate dehydrogenase (2-methylpropanoyl-transferring)

Reaction: thiamine diphosphate + [Dihydrolipoyllysine-residue (2-methylpropanoyl)transferase] S-(3-methylbutanoyl)dihydrolipoyllysine = 3-Methyl-1-hydroxybutyl-ThPP + Enzyme N6-(lipoyl)lysine
Not balanced or not checked.
Compounds:
- thiamine diphosphate (MNXM256; chebi:58937), C12H16N4O7P2S, charge -2, SMILES CC1=NC(N)=C(C[N+]2=CSC(CCOP(=O)([O-])OP(=O)([O-])[O-])=C2C)C=N1
- [Dihydrolipoyllysine-residue (2-methylpropanoyl)transferase] S-(3-methylbutanoyl)dihydrolipoyllysine (MNXM730791; keggC:C15975), C13H24NO2S2*, charge 0, SMILES [*]NC(=O)CCCC[C@@H](S)CCSC(=O)CC(C)C
- 3-Methyl-1-hydroxybutyl-ThPP (MNXM739428; chebi:80220), C17H29N4O8P2S, charge 1, SMILES CC1=NC(N)=C(C[N+]2=C(C(O)CC(C)C)SC(CCOP(=O)(O)OP(=O)(O)O)=C2C)C=N1
- Enzyme N6-(lipoyl)lysine (MNXM741250; keggC:C15972), C8H14NOS2*, charge 0, SMILES [*]NC(=O)CCCC[C@@H]1CCSS1
EC numbers: 1.2.4.4 (3-methyl-2-oxobutanoate dehydrogenase (2-methylpropanoyl-transferring))

The same reaction in each source database:
- KEGG R07602: 3-Methyl-1-hydroxybutyl-ThPP + Enzyme N6-(lipoyl)lysine <=> [Dihydrolipoyllysine-residue (2-methylpropanoyl)transferase] S-(3-methylbutanoyl)dihydrolipoyllysine + Thiamin diphosphate
